Organism: Escherichia coli K-12 MG1655
General function: transmembrane transport

## Gene Ontology
Function: anion transport; integral component of membrane; plasma membrane; transmembrane transport; transmembrane transporter activity

Protein: Inner membrane transport protein RhmT (rhmT, b2246, UniProt P76470)